Reaction: glutathione + prostaglandin A2 = S-(PGA2)-glutathione
Mass and charge balanced.
Compounds:
- glutathione (MNXM490899; chebi:57925), C10H16N3O6S, charge -1, SMILES [NH3+][C@@H](CCC(=O)N[C@@H](CS)C(=O)NCC(=O)[O-])C(=O)[O-]
- prostaglandin A2 (MNXM7702; chebi:133370), C20H29O4, charge -1, SMILES CCCCC[C@H](O)/C=C/[C@H]1C=CC(=O)[C@@H]1C/C=C\CCCC(=O)[O-]
- S-(PGA2)-glutathione (MNXM81249; biggM:CE6235), C30H45N3O10S, charge -2, SMILES CCCCCC(O)/C=C/[C@@H]1C(SC[C@@H](NC(=O)CC[C@@H]([NH3+])C(=O)[O-])C(=O)NCC(=O)[O-])CC(=O)[C@@H]1C/C=C\CCCC(=O)[O-]

The same reaction in each source database:
- BiGG: S-(PGA2)-glutathione = Reduced glutathione + Prostaglandin A2

Names: RE3554

Source identifiers: BiGG RE3554C, BiGG RE3554M, BiGG RE3554R
MetaNetX MNXR103959
